1-deoxy-D-xylulose 5-phosphate biosynthesis in Geobacillus kaustophilus (strain HTA426)

Class: Metabolic intermediate biosynthesis

Sub-pathway: 1-deoxy-D-xylulose 5-phosphate from D-glyceraldehyde 3-phosphate and pyruvate
Step 1 of 1: 1-deoxy-D-xylulose-5-phosphate synthase, gene dxs (GK2392), UniProt Q75TB7, EC 2.2.1.7
  D-glyceraldehyde 3-phosphate + pyruvate + H(+) = 1-deoxy-D-xylulose 5-phosphate + CO2 [RHEA:12605]
  Cofactors: Mg(2+), thiamine diphosphate
  Evidence for the pathway: by sequence model
